SULT1E1: innate immunity interactions
Curated in InnateDB. Organism: Homo sapiens.

- SULT1E1 transcriptionally upregulates the ORMDL3 promoter (transcriptional regulation; ORMDL3 DNA). chromatin immunoprecipitation assay, epithelial cell of lung, lung adenocarcinoma cell line, PMID 22546552